MNXR101065: Lignoceric acid exchange

Reaction: tetracosanoate (MNXM3297) [side 1] = tetracosanoate (MNXM3297) [side 2]
Mass and charge balanced. Transport between compartments.
Compounds:
- tetracosanoate (MNXM3297; chebi:31014), C24H47O2, charge -1, SMILES CCCCCCCCCCCCCCCCCCCCCCCC(=O)[O-]

The same reaction in each source database:
- BiGG EX_lgnc_e (Lignoceric acid exchange): Lignoceric acid [model boundary] = Lignoceric acid [extracellular]
- BiGG LGNCt (Fatty acid transport via diffusion): Lignoceric acid [cytosol] = Lignoceric acid [extracellular]
- Rhea 45260: tetracosanoate(out) = tetracosanoate(in)
- ModelSEED rxn09842 (fatty acid peroxisomal transport; FA240tp; fatty acid transport): tetracosanoate [inside] = tetracosanoate [outside]
- VMH HMR_9778: lignocerate [lysosome] => lignocerate [cytosol]
- VMH LGNCt: lignocerate [extracellular] => lignocerate [cytosol]
